Relations of Homo sapiens PELI3 in Comparative Toxicogenomics Database, through Pathway Commons

PELI3 is affected by 17beta-estradiol [PMID 20106945]; Aflatoxin B2 alpha [PMID 30157460]; N(alpha)-methyl-L-tryptophan [PMID 31054353]; S-(1,2-dichlorovinyl)-L-cysteine [PMID 35811015]; acrylamide [PMID 32763439]; aflatoxin B1 [PMID 27153756]; aristolochic acid A [PMID 33212167]; benzo[a]pyrene [PMID 27901495, 30157460, 32234424]; cisplatin [PMID 27392435, 27594783]; copper(II) sulfate [PMID 19549813]; cyclosporin A [PMID 20106945, 27989131]; doxorubicin [PMID 29803840]; lead(0) [PMID 28903495]; lipopolysaccharide [PMID 35811015]; methotrexate [PMID 24449571]; ozone [PMID 35430440]; pinostrobin [PMID 37777166]; quercetin [PMID 21632981]; sunitinib [PMID 31533062]; valproic acid [PMID 25979313, 29154799].